Regulon: LiuR regulon
Organism: Caulobacter sp. K31
Source: RegPrecise 3
Regulator type: Transcription factor
Regulation mode: repressor
Size: 9 genes in 3 operons
Method: comparative genomics reconstruction; positions are relative to the first gene's start codon
Biological process: Branched-chain amino acid degradation
Regulator family: MerR
Regulator locus tag: Caul_0132
Regulog: LiuR - Caulobacterales

Regulated operons:
- etfB-etfA. Site: CCTTACGCTTACGTCAGG at -97 (score 5). Genes: etfB (Caul_1047): Electron transfer flavoprotein, beta subunit; etfA (Caul_1046): Electron transfer flavoprotein, alpha subunit.
- acdL2-acdH2. Sites: GTTTACGTTGACGCTAAG at -107 (score 4.4); GTTGACGCTAAGGTCATC at -101 (score 5.1). Genes: acdL2 (Caul_2048): Acyl-CoA dehydrogenase, long-chain specific, mitochondrial precursor (EC 1.3.99.13); acdH2 (Caul_2049): Acyl-CoA dehydrogenase family protein.
- liuR-acdH-acdL-Caul_0129-Caul_0128. Sites: GTTGACGTTTACGTAAGC at -107 (score 5.6); GTTTACGTAAGCGTTGAC at -101 (score 5.1). Genes: liuR (Caul_0132): Predicted transcriptional regulator LiuR of leucine degradation pathway, MerR family; acdH (Caul_0131): Acyl-CoA dehydrogenase (EC 1.3.99.3); acdL (Caul_0130): Butyryl-CoA dehydrogenase (EC 1.3.99.2); Caul_0129: hypothetical protein; Caul_0128: hypothetical protein.
